iECABU_c1320: Transport
Organism: Escherichia coli ABU 83972
15 reactions and 14 genes.

1. 1-deoxy-d-xyluose transport (DXYLUDtex)
   1-deoxy-D-xylulose [extracellular space] <=> 1-deoxy-D-xylulose [periplasm]
   Genes: phoE or ompN or ECABU_c25510

2. Chitobiose transport via PTS (CHITOBpts)
   Chitobiose [periplasm] + Phosphoenolpyruvate [cytosol] => Chitobiose-6-phosphate [cytosol] + Pyruvate [cytosol]
   Genes: celC and celA and celB and ptsH and ptsI Closed in the default model.

3. Nicotinamide riboside transport (RNAMtpp)
   N Ribosylnicotinamide [periplasm] => N Ribosylnicotinamide [cytosol]
   Genes: pnuC

4. Octadecanoate transport via proton symport (OCDCAt2pp)
   H+ [periplasm] + Octadecanoate (n-C18:0) [periplasm] => H+ [cytosol] + Octadecanoate (n-C18:0) [cytosol]
   Genes: vacJ

5. L-gulonate transport (GULNLtex)
   L-gulonate [extracellular space] <=> L-gulonate [periplasm]
   Genes: phoE or ompN or ECABU_c25510

6. Tetradecanoate transport via proton symport (TTDCAt2pp)
   H+ [periplasm] + Tetradecanoate (n-C14:0) [periplasm] => H+ [cytosol] + Tetradecanoate (n-C14:0) [cytosol]
   Genes: yfdC

7. Dodecanoate transport via proton symport (DDCAt2pp)
   Dodecanoate (n-C12:0) [periplasm] + H+ [periplasm] => Dodecanoate (n-C12:0) [cytosol] + H+ [cytosol]
   Genes: yfdC

8. Myo-inositol transport (INOSTtpp)
   H+ [periplasm] + Myo-Inositol [periplasm] => H+ [cytosol] + Myo-Inositol [cytosol]

9. Inositol transport in via proton symport (INSTt2)
   H+ [extracellular space] + Myo-Inositol [extracellular space] <=> H+ [cytosol] + Myo-Inositol [cytosol]

10. Octadecenoate transport via proton symport (OCDCEAt2pp)
   H+ [periplasm] + Octadecenoate (n-C18:1) [periplasm] => H+ [cytosol] + Octadecenoate (n-C18:1) [cytosol]
   Genes: vacJ

11. Glycine betaine transport via proton symport (periplasm) (GLYBt2pp_copy2)
   Glycine betaine [periplasm] + H+ [periplasm] <=> Glycine betaine [cytosol] + H+ [cytosol]
   Genes: proP

12. Tricarballylate transport into periplasm (TCBt2ex)
   Tricarballylate [extracellular space] => Tricarballylate [periplasm]

13. Hexadecanoate transport via proton symport (HDCAt2pp)
   H+ [periplasm] + Hexadecanoate (n-C16:0) [periplasm] => H+ [cytosol] + Hexadecanoate (n-C16:0) [cytosol]
   Genes: fadL

14. L-leucine transport in via sodium symport (LEUt4rpp)
   L-Leucine [periplasm] + Sodium [periplasm] <=> L-Leucine [cytosol] + Sodium [cytosol]
   Genes: brnQ

15. 4-hydroxy-L-threonine transport (4HTHRtex)
   4-Hydroxy-L-threonine [extracellular space] <=> 4-Hydroxy-L-threonine [periplasm]
   Genes: phoE or ompN or ECABU_c25510